Reaction: a 4-saturated-(3S)-3-hydroxyacyl-CoA = a 2,3,4-saturated (3R)-3-hydroxyacyl-CoA
Not balanced or not checked.

The same reaction in each source database:
- MetaCyc: a 2,3,4-saturated (3R)-3-hydroxyacyl-CoA <=> a 2,3,4-saturated (3S)-3-hydroxyacyl-CoA

Names: 3-hydroxybutyryl-CoA epimerase
EC numbers: 5.1.2.3 (3-hydroxybutyryl-CoA epimerase)
Source identifiers: MetaCyc OHBUTYRYL-COA-EPIM-RXN
MetaNetX MNXR116104
